Automatic matches of the figure's words to Homo sapiens gene names (unchecked): ARG1, LGALS9, CD4, PIGF, MMP9

Caption: Overview of TDEs indirectly regulate CD8+ T cells via the TME cells. The TME contains various subgroups of immune cells, such as DCs, B cells, macrophages, Tregs, MDSCs, etc. The figure demonstrates the regulatory effects of different cell subgroups on CD8+ T cells. It is noteworthy that TDEs transport a diverse range of regulatory molecules that interact with immune cells in the TME through various pathways, resulting in inhibitory effects on CD8+ T cells. DCs possess the capability to effectively capture and present antigens. TDEs impede the activation of DCs and the presentation of antigens (e.g., PGE2, ARG1, etc.), thereby suppressing the activation of CD8+ T cells. Furthermore, TDEs can also hinder the functionality of CD8+ T cells by influencing cell polarization (e.g., PIGF, MMP9, miR-1231-5p, PD-L1, etc.) in M2-like macrophages and Bregs, ultimately promoting tumor growth. Additionally, TDEs proficiently inhibit anti-tumor immune responses by augmenting the activation, proliferation, and functionality of Tregs and MDSCs (e.g., 4-1BBL, HSP-86, HSP-70, miR-21, etc.). TDEs, tumor-derived extracellular vesicles; TME, tumor microenvironment; DC, dendritic cell; MDSC, myeloid-derived suppressor cell; Treg, regulatory T cell; PGE2, prostaglandin E+ 2; TCR, T cell receptor; pMHC I, peptide major histocompatibility complex class I; PD-L1, programmed cell death ligand-1; IL, interleukin; TGF-β, transforming growth factor-β; IDO, indoleamine 2,3-dioxygenase; ROS, reactive oxygen species; RNS, reactive nitrogen species; L-Arg, L-Arginine; ARG1, arginase-1; Cys, Cystine; PlGF, placenta growth factor; MMP9, matrix metalloprotease-9; HSP, heat shock protein
Paper: Extracellular vesicle-mediated communication between CD8+ cytotoxic T cells and tumor cells. Zeyu Huang, et al. Front Immunol. 2024;15(NA). PMC10982391, F2
Pathway figure: TDEs indirectly regulate CD8+ T cells via the TME cells
